Pathway figure: Cannabinoids Accumulation in Hemp (Cannabis sativa L.) Plants under LED Light Spectra and Their Discrete Role as a Stress Marker
Paper: Cannabinoids Accumulation in Hemp (Cannabis sativa L.) Plants under LED Light Spectra and Their Discrete Role as a Stress Marker. Md. Jahirul Islam, et al. Biology (Basel). 2021 Aug;10(8):710. PMC8389281, F7

Caption: Biosynthetic pathway of THC and CBD formation. THCA synthase and CBDA synthase catalyze oxidative cyclization of the monoterpene moiety of CBGA to form THCA and CBDA. THC and CBD are derived by non-enzymatic decarboxylation of THCA and CBDA.
